MNXR193129: reaction in the MetaNetX namespace

Reaction: 4-iminobutan-1-amine (MNXM1132332) + H2O (WATER) = 4-aminobutanal (MNXM422) + NH4(+) (MNXM729302)
Mass and charge balanced.
Compounds:
- 4-iminobutan-1-amine (MNXM1132332; metacycM:CPD-23336), C4H12N2, charge 2, SMILES [NH2+]=CCCC[NH3+]
- H2O (WATER; mnx:WATER), H2O, charge 0, SMILES [H]O[H]
- 4-aminobutanal (MNXM422; chebi:58264), C4H10NO, charge 1, SMILES [NH3+]CCCC=O
- NH4(+) (MNXM729302; chebi:28938), H4N, charge 1, SMILES [H][N+]([H])([H])[H]

The same reaction in each source database:
- MetaCyc RXN-21436: 4-iminobutan-1-amine + H2O => 4-aminobutanal + ammonium
